# cinnamate beta-D-glucosyltransferase
EC 2.4.1.177
Class: Transferases > Glycosyltransferases > Hexosyltransferases
Systematic name: UDP-glucose:trans-cinnamate beta-D-glucosyltransferase
Also called: uridine diphosphoglucose-cinnamate glucosyltransferase; UDPG:t-cinnamate glucosyltransferase

Reaction
- UDP-glucose + trans-cinnamate = UDP + trans-cinnamoyl beta-D-glucoside

Reactions in KEGG
- UDP-glucose + trans-Cinnamate <=> UDP + trans-Cinnamoyl beta-D-glucoside (R02256)

Substrates
- UDP-glucose; trans-cinnamate

Products
- UDP; trans-cinnamoyl beta-D-glucoside

Comment
- 4-Coumarate, 2-coumarate, benzoate, feruloate and caffeate can also act as acceptors, but more slowly. Involved in the biosynthesis of chlorogenic acid in the root of the sweet potato, Ipomoea batatas.

History
- EC 2.4.1.177 created 1989

References
- Shimizu T and Kojima M. Partial purification and characterization of UDPG:t-cinnamate glucosyltransferase in the root of sweet potato, Ipomoea batatas Lam. J Biochem 95:205-12 (1984) PMID:6231280
